Taar7d (MGI:MGI:3527443)
GO-CAM causal activity model. Organism: Mus musculus.

Annotated activities:
- Taar7d has G protein-coupled amine receptor activity [PMID 15718104]
- Taar7d acts causally upstream of or within G protein-coupled receptor signaling pathway [PMID 15718104]
Other statements:
- Taar7d (located in membrane) [PMID 15718104]